1-hydroxyphenanthrene
Homo sapiens, Comparative Toxicogenomics Database, MeSH C092102

Effects on cell and tissue processes:
- 1-hydroxyphenanthrene results in increased gene expression, in Plasma (PMID 26758679)
- 1-hydroxyphenanthrene results in decreased respiratory system process, in Lung (PMID 24500378, 26636906)
